Pyrethrolone + Pyrethroyl-CoA <=> Pyrethrin II
KEGG reaction R13666

## Equation
Pyrethrolone + Pyrethroyl-CoA <=> Pyrethrin II

## Substrate-product pairs
- Pyrethrin II / Pyrethrolone (RC00055)

## Comment
- GDSL lipase
- unclear reaction

## References
- Kikuta Y et al. Identification and characterization of a GDSL lipase-like protein that catalyzes the ester-forming reaction for pyrethrin biosynthesis in Tanacetum  cinerariifolium- a new target for plant protection. Plant J 71:183-93 (2012) PMID:22385412
